SEC13
Organism: Homo sapiens
Identifier: P55735
Protein name: Protein SEC13 homolog

Regulation collected from pathway and interaction resources:
- Binding partners, no direction known: EGFR [HPRD, InnateDB, SPIKE; PMID 16799092, 17145710]; NUP37 [HINT, IntAct, Lit-BM-17; PMID 27194810, 33961781, 35271311, 15146057, 26186194]; NUP98 [HINT, HPRD; PMID 26416747, 33961781, 34646014, 35271311, 35679397, 14517296]; SEC13 [HINT, IntAct, Lit-BM-17; PMID 18160040, 27194810]; SEC16B [HINT, HPRD, IntAct, SPIKE; PMID 33961781, 16189514, 25416956, 17145710]; SEC23A [HINT, Macrophage; PMID 18692470, 35271311, 11208115]; SEC31A [DIP, HINT, HPRD, IntAct, Macrophage, SPIKE; PMID 16407955, 19822759, 18692470, 27716508, 33961781, 35271311, 10788476, 11208115]; SEH1L [HINT, IntAct, Lit-BM-17; PMID 26496610, 27194810, 33961781, 35271311, 26186194]; WDR44 [HPRD, SPIKE; PMID 10747849, 16189514]

Intercellular roles and location: ecm, intracellular